Curated chemical-gene interactions, Comparative Toxicogenomics Database (part 102 of 110)
Organism: Homo sapiens

- [NOG protein co-treated with Valproic Acid co-treated with the compound co-treated with 4-(5-benzo(1,3)dioxol-5-yl-4-pyridin-2-yl-1H-imidazol-2-yl)benzamide] results in increased expression of PI4K2B mRNA (PMID 27188386)
- [NOG protein co-treated with Valproic Acid co-treated with the compound co-treated with 4-(5-benzo(1,3)dioxol-5-yl-4-pyridin-2-yl-1H-imidazol-2-yl)benzamide] results in increased expression of PIEZO2 mRNA (PMID 27188386)
- [NOG protein co-treated with Valproic Acid co-treated with the compound co-treated with 4-(5-benzo(1,3)dioxol-5-yl-4-pyridin-2-yl-1H-imidazol-2-yl)benzamide] results in increased expression of PIGH mRNA (PMID 27188386)
- [NOG protein co-treated with Valproic Acid co-treated with the compound co-treated with 4-(5-benzo(1,3)dioxol-5-yl-4-pyridin-2-yl-1H-imidazol-2-yl)benzamide] results in increased expression of PIPOX mRNA (PMID 27188386)
- [NOG protein co-treated with Valproic Acid co-treated with the compound co-treated with 4-(5-benzo(1,3)dioxol-5-yl-4-pyridin-2-yl-1H-imidazol-2-yl)benzamide] results in increased expression of PITPNA mRNA (PMID 27188386)
- [NOG protein co-treated with Valproic Acid co-treated with the compound co-treated with 4-(5-benzo(1,3)dioxol-5-yl-4-pyridin-2-yl-1H-imidazol-2-yl)benzamide] results in increased expression of PITX2 mRNA (PMID 27188386)
- [NOG protein co-treated with Valproic Acid co-treated with the compound co-treated with 4-(5-benzo(1,3)dioxol-5-yl-4-pyridin-2-yl-1H-imidazol-2-yl)benzamide] results in increased expression of PIWIL4 mRNA (PMID 27188386)
- [NOG protein co-treated with Valproic Acid co-treated with the compound co-treated with 4-(5-benzo(1,3)dioxol-5-yl-4-pyridin-2-yl-1H-imidazol-2-yl)benzamide] results in increased expression of PKDCC mRNA (PMID 27188386)
- [NOG protein co-treated with Valproic Acid co-treated with the compound co-treated with 4-(5-benzo(1,3)dioxol-5-yl-4-pyridin-2-yl-1H-imidazol-2-yl)benzamide] results in increased expression of PKIA mRNA (PMID 27188386)
- [NOG protein co-treated with Valproic Acid co-treated with the compound co-treated with 4-(5-benzo(1,3)dioxol-5-yl-4-pyridin-2-yl-1H-imidazol-2-yl)benzamide] results in increased expression of PKM mRNA (PMID 27188386)
- [NOG protein co-treated with Valproic Acid co-treated with the compound co-treated with 4-(5-benzo(1,3)dioxol-5-yl-4-pyridin-2-yl-1H-imidazol-2-yl)benzamide] results in increased expression of PKP2 mRNA (PMID 27188386)
- [NOG protein co-treated with Valproic Acid co-treated with the compound co-treated with 4-(5-benzo(1,3)dioxol-5-yl-4-pyridin-2-yl-1H-imidazol-2-yl)benzamide] results in increased expression of PKP3 mRNA (PMID 27188386)
- [NOG protein co-treated with Valproic Acid co-treated with the compound co-treated with 4-(5-benzo(1,3)dioxol-5-yl-4-pyridin-2-yl-1H-imidazol-2-yl)benzamide] results in increased expression of PLA2G12A mRNA (PMID 27188386)
- [NOG protein co-treated with Valproic Acid co-treated with the compound co-treated with 4-(5-benzo(1,3)dioxol-5-yl-4-pyridin-2-yl-1H-imidazol-2-yl)benzamide] results in increased expression of PLA2G2A mRNA (PMID 27188386)
- [NOG protein co-treated with Valproic Acid co-treated with the compound co-treated with 4-(5-benzo(1,3)dioxol-5-yl-4-pyridin-2-yl-1H-imidazol-2-yl)benzamide] results in increased expression of PLA2G4A mRNA (PMID 27188386)
- [NOG protein co-treated with Valproic Acid co-treated with the compound co-treated with 4-(5-benzo(1,3)dioxol-5-yl-4-pyridin-2-yl-1H-imidazol-2-yl)benzamide] results in increased expression of PLA2G7 mRNA (PMID 27188386)
- [NOG protein co-treated with Valproic Acid co-treated with the compound co-treated with 4-(5-benzo(1,3)dioxol-5-yl-4-pyridin-2-yl-1H-imidazol-2-yl)benzamide] results in increased expression of PLAAT1 mRNA (PMID 27188386)
- [NOG protein co-treated with Valproic Acid co-treated with the compound co-treated with 4-(5-benzo(1,3)dioxol-5-yl-4-pyridin-2-yl-1H-imidazol-2-yl)benzamide] results in increased expression of PLAAT3 mRNA (PMID 27188386)
- [NOG protein co-treated with Valproic Acid co-treated with the compound co-treated with 4-(5-benzo(1,3)dioxol-5-yl-4-pyridin-2-yl-1H-imidazol-2-yl)benzamide] results in increased expression of PLAC1 mRNA (PMID 27188386)
- [NOG protein co-treated with Valproic Acid co-treated with the compound co-treated with 4-(5-benzo(1,3)dioxol-5-yl-4-pyridin-2-yl-1H-imidazol-2-yl)benzamide] results in increased expression of PLAC9 mRNA (PMID 27188386)
- [NOG protein co-treated with Valproic Acid co-treated with the compound co-treated with 4-(5-benzo(1,3)dioxol-5-yl-4-pyridin-2-yl-1H-imidazol-2-yl)benzamide] results in increased expression of PLAT mRNA (PMID 27188386)
- [NOG protein co-treated with Valproic Acid co-treated with the compound co-treated with 4-(5-benzo(1,3)dioxol-5-yl-4-pyridin-2-yl-1H-imidazol-2-yl)benzamide] results in increased expression of PLCE1 mRNA (PMID 27188386)
- [NOG protein co-treated with Valproic Acid co-treated with the compound co-treated with 4-(5-benzo(1,3)dioxol-5-yl-4-pyridin-2-yl-1H-imidazol-2-yl)benzamide] results in increased expression of PLCG2 mRNA (PMID 27188386)
- [NOG protein co-treated with Valproic Acid co-treated with the compound co-treated with 4-(5-benzo(1,3)dioxol-5-yl-4-pyridin-2-yl-1H-imidazol-2-yl)benzamide] results in increased expression of PLD1 mRNA (PMID 27188386)
- [NOG protein co-treated with Valproic Acid co-treated with the compound co-treated with 4-(5-benzo(1,3)dioxol-5-yl-4-pyridin-2-yl-1H-imidazol-2-yl)benzamide] results in increased expression of PLEKHA2 mRNA (PMID 27188386)
- [NOG protein co-treated with Valproic Acid co-treated with the compound co-treated with 4-(5-benzo(1,3)dioxol-5-yl-4-pyridin-2-yl-1H-imidazol-2-yl)benzamide] results in increased expression of PLEKHF2 mRNA (PMID 27188386)
- [NOG protein co-treated with Valproic Acid co-treated with the compound co-treated with 4-(5-benzo(1,3)dioxol-5-yl-4-pyridin-2-yl-1H-imidazol-2-yl)benzamide] results in increased expression of PLEKHG6 mRNA (PMID 27188386)
- [NOG protein co-treated with Valproic Acid co-treated with the compound co-treated with 4-(5-benzo(1,3)dioxol-5-yl-4-pyridin-2-yl-1H-imidazol-2-yl)benzamide] results in increased expression of PLEKHH2 mRNA (PMID 27188386)
- [NOG protein co-treated with Valproic Acid co-treated with the compound co-treated with 4-(5-benzo(1,3)dioxol-5-yl-4-pyridin-2-yl-1H-imidazol-2-yl)benzamide] results in increased expression of PLK2 mRNA (PMID 27188386)
- [NOG protein co-treated with Valproic Acid co-treated with the compound co-treated with 4-(5-benzo(1,3)dioxol-5-yl-4-pyridin-2-yl-1H-imidazol-2-yl)benzamide] results in increased expression of PLOD2 mRNA (PMID 27188386)
- [NOG protein co-treated with Valproic Acid co-treated with the compound co-treated with 4-(5-benzo(1,3)dioxol-5-yl-4-pyridin-2-yl-1H-imidazol-2-yl)benzamide] results in increased expression of PLP2 mRNA (PMID 27188386)
- [NOG protein co-treated with Valproic Acid co-treated with the compound co-treated with 4-(5-benzo(1,3)dioxol-5-yl-4-pyridin-2-yl-1H-imidazol-2-yl)benzamide] results in increased expression of PLPP2 mRNA (PMID 27188386)
- [NOG protein co-treated with Valproic Acid co-treated with the compound co-treated with 4-(5-benzo(1,3)dioxol-5-yl-4-pyridin-2-yl-1H-imidazol-2-yl)benzamide] results in increased expression of PLS1 mRNA (PMID 27188386)
- [NOG protein co-treated with Valproic Acid co-treated with the compound co-treated with 4-(5-benzo(1,3)dioxol-5-yl-4-pyridin-2-yl-1H-imidazol-2-yl)benzamide] results in increased expression of PLSCR1 mRNA (PMID 27188386)
- [NOG protein co-treated with Valproic Acid co-treated with the compound co-treated with 4-(5-benzo(1,3)dioxol-5-yl-4-pyridin-2-yl-1H-imidazol-2-yl)benzamide] results in increased expression of PLSCR4 mRNA (PMID 27188386)
- [NOG protein co-treated with Valproic Acid co-treated with the compound co-treated with 4-(5-benzo(1,3)dioxol-5-yl-4-pyridin-2-yl-1H-imidazol-2-yl)benzamide] results in increased expression of PLXDC1 mRNA (PMID 27188386)
- [NOG protein co-treated with Valproic Acid co-treated with the compound co-treated with 4-(5-benzo(1,3)dioxol-5-yl-4-pyridin-2-yl-1H-imidazol-2-yl)benzamide] results in increased expression of PLXNA2 mRNA (PMID 27188386)
- [NOG protein co-treated with Valproic Acid co-treated with the compound co-treated with 4-(5-benzo(1,3)dioxol-5-yl-4-pyridin-2-yl-1H-imidazol-2-yl)benzamide] results in increased expression of PLXND1 mRNA (PMID 27188386)
- [NOG protein co-treated with Valproic Acid co-treated with the compound co-treated with 4-(5-benzo(1,3)dioxol-5-yl-4-pyridin-2-yl-1H-imidazol-2-yl)benzamide] results in increased expression of PMP22 mRNA (PMID 27188386)
- [NOG protein co-treated with Valproic Acid co-treated with the compound co-treated with 4-(5-benzo(1,3)dioxol-5-yl-4-pyridin-2-yl-1H-imidazol-2-yl)benzamide] results in increased expression of PMP2 mRNA (PMID 27188386)
- [NOG protein co-treated with Valproic Acid co-treated with the compound co-treated with 4-(5-benzo(1,3)dioxol-5-yl-4-pyridin-2-yl-1H-imidazol-2-yl)benzamide] results in increased expression of PNLIPRP2 mRNA (PMID 27188386)
- [NOG protein co-treated with Valproic Acid co-treated with the compound co-treated with 4-(5-benzo(1,3)dioxol-5-yl-4-pyridin-2-yl-1H-imidazol-2-yl)benzamide] results in increased expression of PNPLA3 mRNA (PMID 27188386)
- [NOG protein co-treated with Valproic Acid co-treated with the compound co-treated with 4-(5-benzo(1,3)dioxol-5-yl-4-pyridin-2-yl-1H-imidazol-2-yl)benzamide] results in increased expression of PNP mRNA (PMID 27188386)
- [NOG protein co-treated with Valproic Acid co-treated with the compound co-treated with 4-(5-benzo(1,3)dioxol-5-yl-4-pyridin-2-yl-1H-imidazol-2-yl)benzamide] results in increased expression of PNPO mRNA (PMID 27188386)
- [NOG protein co-treated with Valproic Acid co-treated with the compound co-treated with 4-(5-benzo(1,3)dioxol-5-yl-4-pyridin-2-yl-1H-imidazol-2-yl)benzamide] results in increased expression of PODXL mRNA (PMID 27188386)
- [NOG protein co-treated with Valproic Acid co-treated with the compound co-treated with 4-(5-benzo(1,3)dioxol-5-yl-4-pyridin-2-yl-1H-imidazol-2-yl)benzamide] results in increased expression of POF1B mRNA (PMID 27188386)
- [NOG protein co-treated with Valproic Acid co-treated with the compound co-treated with 4-(5-benzo(1,3)dioxol-5-yl-4-pyridin-2-yl-1H-imidazol-2-yl)benzamide] results in increased expression of POLD3 mRNA (PMID 27188386)
- [NOG protein co-treated with Valproic Acid co-treated with the compound co-treated with 4-(5-benzo(1,3)dioxol-5-yl-4-pyridin-2-yl-1H-imidazol-2-yl)benzamide] results in increased expression of POLQ mRNA (PMID 27188386)
- [NOG protein co-treated with Valproic Acid co-treated with the compound co-treated with 4-(5-benzo(1,3)dioxol-5-yl-4-pyridin-2-yl-1H-imidazol-2-yl)benzamide] results in increased expression of POLR3G mRNA (PMID 27188386)
- [NOG protein co-treated with Valproic Acid co-treated with the compound co-treated with 4-(5-benzo(1,3)dioxol-5-yl-4-pyridin-2-yl-1H-imidazol-2-yl)benzamide] results in increased expression of POMT2 mRNA (PMID 27188386)
- [NOG protein co-treated with Valproic Acid co-treated with the compound co-treated with 4-(5-benzo(1,3)dioxol-5-yl-4-pyridin-2-yl-1H-imidazol-2-yl)benzamide] results in increased expression of POSTN mRNA (PMID 27188386)
- [NOG protein co-treated with Valproic Acid co-treated with the compound co-treated with 4-(5-benzo(1,3)dioxol-5-yl-4-pyridin-2-yl-1H-imidazol-2-yl)benzamide] results in increased expression of PPA1 mRNA (PMID 27188386)
- [NOG protein co-treated with Valproic Acid co-treated with the compound co-treated with 4-(5-benzo(1,3)dioxol-5-yl-4-pyridin-2-yl-1H-imidazol-2-yl)benzamide] results in increased expression of PPARA mRNA (PMID 27188386)
- [NOG protein co-treated with Valproic Acid co-treated with the compound co-treated with 4-(5-benzo(1,3)dioxol-5-yl-4-pyridin-2-yl-1H-imidazol-2-yl)benzamide] results in increased expression of PPARGC1A mRNA (PMID 27188386)
- [NOG protein co-treated with Valproic Acid co-treated with the compound co-treated with 4-(5-benzo(1,3)dioxol-5-yl-4-pyridin-2-yl-1H-imidazol-2-yl)benzamide] results in increased expression of PPARGC1B mRNA (PMID 27188386)
- [NOG protein co-treated with Valproic Acid co-treated with the compound co-treated with 4-(5-benzo(1,3)dioxol-5-yl-4-pyridin-2-yl-1H-imidazol-2-yl)benzamide] results in increased expression of PPARG mRNA (PMID 27188386)
- [NOG protein co-treated with Valproic Acid co-treated with the compound co-treated with 4-(5-benzo(1,3)dioxol-5-yl-4-pyridin-2-yl-1H-imidazol-2-yl)benzamide] results in increased expression of PPIB mRNA (PMID 27188386)
- [NOG protein co-treated with Valproic Acid co-treated with the compound co-treated with 4-(5-benzo(1,3)dioxol-5-yl-4-pyridin-2-yl-1H-imidazol-2-yl)benzamide] results in increased expression of PPIC mRNA (PMID 27188386)
- [NOG protein co-treated with Valproic Acid co-treated with the compound co-treated with 4-(5-benzo(1,3)dioxol-5-yl-4-pyridin-2-yl-1H-imidazol-2-yl)benzamide] results in increased expression of PPIF mRNA (PMID 27188386)
- [NOG protein co-treated with Valproic Acid co-treated with the compound co-treated with 4-(5-benzo(1,3)dioxol-5-yl-4-pyridin-2-yl-1H-imidazol-2-yl)benzamide] results in increased expression of PPL mRNA (PMID 27188386)
- [NOG protein co-treated with Valproic Acid co-treated with the compound co-treated with 4-(5-benzo(1,3)dioxol-5-yl-4-pyridin-2-yl-1H-imidazol-2-yl)benzamide] results in increased expression of PPM1H mRNA (PMID 27188386)
- [NOG protein co-treated with Valproic Acid co-treated with the compound co-treated with 4-(5-benzo(1,3)dioxol-5-yl-4-pyridin-2-yl-1H-imidazol-2-yl)benzamide] results in increased expression of PPM1J mRNA (PMID 27188386)
- [NOG protein co-treated with Valproic Acid co-treated with the compound co-treated with 4-(5-benzo(1,3)dioxol-5-yl-4-pyridin-2-yl-1H-imidazol-2-yl)benzamide] results in increased expression of PPM1K mRNA (PMID 27188386)
- [NOG protein co-treated with Valproic Acid co-treated with the compound co-treated with 4-(5-benzo(1,3)dioxol-5-yl-4-pyridin-2-yl-1H-imidazol-2-yl)benzamide] results in increased expression of PPM1L mRNA (PMID 27188386)
- [NOG protein co-treated with Valproic Acid co-treated with the compound co-treated with 4-(5-benzo(1,3)dioxol-5-yl-4-pyridin-2-yl-1H-imidazol-2-yl)benzamide] results in increased expression of PPP1R13L mRNA (PMID 27188386)
- [NOG protein co-treated with Valproic Acid co-treated with the compound co-treated with 4-(5-benzo(1,3)dioxol-5-yl-4-pyridin-2-yl-1H-imidazol-2-yl)benzamide] results in increased expression of PPP1R14A mRNA (PMID 27188386)
- [NOG protein co-treated with Valproic Acid co-treated with the compound co-treated with 4-(5-benzo(1,3)dioxol-5-yl-4-pyridin-2-yl-1H-imidazol-2-yl)benzamide] results in increased expression of PPP1R14C mRNA (PMID 27188386)
- [NOG protein co-treated with Valproic Acid co-treated with the compound co-treated with 4-(5-benzo(1,3)dioxol-5-yl-4-pyridin-2-yl-1H-imidazol-2-yl)benzamide] results in increased expression of PPP1R1A mRNA (PMID 27188386)
- [NOG protein co-treated with Valproic Acid co-treated with the compound co-treated with 4-(5-benzo(1,3)dioxol-5-yl-4-pyridin-2-yl-1H-imidazol-2-yl)benzamide] results in increased expression of PPP1R2 mRNA (PMID 27188386)
- [NOG protein co-treated with Valproic Acid co-treated with the compound co-treated with 4-(5-benzo(1,3)dioxol-5-yl-4-pyridin-2-yl-1H-imidazol-2-yl)benzamide] results in increased expression of PPP1R3B mRNA (PMID 27188386)
- [NOG protein co-treated with Valproic Acid co-treated with the compound co-treated with 4-(5-benzo(1,3)dioxol-5-yl-4-pyridin-2-yl-1H-imidazol-2-yl)benzamide] results in increased expression of PPP1R3D mRNA (PMID 27188386)
- [NOG protein co-treated with Valproic Acid co-treated with the compound co-treated with 4-(5-benzo(1,3)dioxol-5-yl-4-pyridin-2-yl-1H-imidazol-2-yl)benzamide] results in increased expression of PPP2R1B mRNA (PMID 27188386)
- [NOG protein co-treated with Valproic Acid co-treated with the compound co-treated with 4-(5-benzo(1,3)dioxol-5-yl-4-pyridin-2-yl-1H-imidazol-2-yl)benzamide] results in increased expression of PPP2R2C mRNA (PMID 27188386)
- [NOG protein co-treated with Valproic Acid co-treated with the compound co-treated with 4-(5-benzo(1,3)dioxol-5-yl-4-pyridin-2-yl-1H-imidazol-2-yl)benzamide] results in increased expression of PPP2R5A mRNA (PMID 27188386)
- [NOG protein co-treated with Valproic Acid co-treated with the compound co-treated with 4-(5-benzo(1,3)dioxol-5-yl-4-pyridin-2-yl-1H-imidazol-2-yl)benzamide] results in increased expression of PPP3CC mRNA (PMID 27188386)
- [NOG protein co-treated with Valproic Acid co-treated with the compound co-treated with 4-(5-benzo(1,3)dioxol-5-yl-4-pyridin-2-yl-1H-imidazol-2-yl)benzamide] results in increased expression of PPP4R4 mRNA (PMID 27188386)
- [NOG protein co-treated with Valproic Acid co-treated with the compound co-treated with 4-(5-benzo(1,3)dioxol-5-yl-4-pyridin-2-yl-1H-imidazol-2-yl)benzamide] results in increased expression of PRADC1 mRNA (PMID 27188386)
- [NOG protein co-treated with Valproic Acid co-treated with the compound co-treated with 4-(5-benzo(1,3)dioxol-5-yl-4-pyridin-2-yl-1H-imidazol-2-yl)benzamide] results in increased expression of PRAG1 mRNA (PMID 27188386)
- [NOG protein co-treated with Valproic Acid co-treated with the compound co-treated with 4-(5-benzo(1,3)dioxol-5-yl-4-pyridin-2-yl-1H-imidazol-2-yl)benzamide] results in increased expression of PRDM1 mRNA (PMID 27188386)
- [NOG protein co-treated with Valproic Acid co-treated with the compound co-treated with 4-(5-benzo(1,3)dioxol-5-yl-4-pyridin-2-yl-1H-imidazol-2-yl)benzamide] results in increased expression of PRKAA2 mRNA (PMID 27188386)
- [NOG protein co-treated with Valproic Acid co-treated with the compound co-treated with 4-(5-benzo(1,3)dioxol-5-yl-4-pyridin-2-yl-1H-imidazol-2-yl)benzamide] results in increased expression of PRKAR2A mRNA (PMID 27188386)
- [NOG protein co-treated with Valproic Acid co-treated with the compound co-treated with 4-(5-benzo(1,3)dioxol-5-yl-4-pyridin-2-yl-1H-imidazol-2-yl)benzamide] results in increased expression of PRKCA mRNA (PMID 27188386)
- [NOG protein co-treated with Valproic Acid co-treated with the compound co-treated with 4-(5-benzo(1,3)dioxol-5-yl-4-pyridin-2-yl-1H-imidazol-2-yl)benzamide] results in increased expression of PRKCB mRNA (PMID 27188386)
- [NOG protein co-treated with Valproic Acid co-treated with the compound co-treated with 4-(5-benzo(1,3)dioxol-5-yl-4-pyridin-2-yl-1H-imidazol-2-yl)benzamide] results in increased expression of PRKCE mRNA (PMID 27188386)
- [NOG protein co-treated with Valproic Acid co-treated with the compound co-treated with 4-(5-benzo(1,3)dioxol-5-yl-4-pyridin-2-yl-1H-imidazol-2-yl)benzamide] results in increased expression of PRKCH mRNA (PMID 27188386)
- [NOG protein co-treated with Valproic Acid co-treated with the compound co-treated with 4-(5-benzo(1,3)dioxol-5-yl-4-pyridin-2-yl-1H-imidazol-2-yl)benzamide] results in increased expression of PRKXP1 mRNA (PMID 27188386)
- [NOG protein co-treated with Valproic Acid co-treated with the compound co-treated with 4-(5-benzo(1,3)dioxol-5-yl-4-pyridin-2-yl-1H-imidazol-2-yl)benzamide] results in increased expression of PRNP mRNA (PMID 27188386)
- [NOG protein co-treated with Valproic Acid co-treated with the compound co-treated with 4-(5-benzo(1,3)dioxol-5-yl-4-pyridin-2-yl-1H-imidazol-2-yl)benzamide] results in increased expression of PROC mRNA (PMID 27188386)
- [NOG protein co-treated with Valproic Acid co-treated with the compound co-treated with 4-(5-benzo(1,3)dioxol-5-yl-4-pyridin-2-yl-1H-imidazol-2-yl)benzamide] results in increased expression of PROCR mRNA (PMID 27188386)
- [NOG protein co-treated with Valproic Acid co-treated with the compound co-treated with 4-(5-benzo(1,3)dioxol-5-yl-4-pyridin-2-yl-1H-imidazol-2-yl)benzamide] results in increased expression of PROS1 mRNA (PMID 27188386)
- [NOG protein co-treated with Valproic Acid co-treated with the compound co-treated with 4-(5-benzo(1,3)dioxol-5-yl-4-pyridin-2-yl-1H-imidazol-2-yl)benzamide] results in increased expression of PROSER2 mRNA (PMID 27188386)
- [NOG protein co-treated with Valproic Acid co-treated with the compound co-treated with 4-(5-benzo(1,3)dioxol-5-yl-4-pyridin-2-yl-1H-imidazol-2-yl)benzamide] results in increased expression of PROX1 mRNA (PMID 27188386)
- [NOG protein co-treated with Valproic Acid co-treated with the compound co-treated with 4-(5-benzo(1,3)dioxol-5-yl-4-pyridin-2-yl-1H-imidazol-2-yl)benzamide] results in increased expression of PRR15 mRNA (PMID 27188386)
- [NOG protein co-treated with Valproic Acid co-treated with the compound co-treated with 4-(5-benzo(1,3)dioxol-5-yl-4-pyridin-2-yl-1H-imidazol-2-yl)benzamide] results in increased expression of PRRG1 mRNA (PMID 27188386)
- [NOG protein co-treated with Valproic Acid co-treated with the compound co-treated with 4-(5-benzo(1,3)dioxol-5-yl-4-pyridin-2-yl-1H-imidazol-2-yl)benzamide] results in increased expression of PRRG4 mRNA (PMID 27188386)
- [NOG protein co-treated with Valproic Acid co-treated with the compound co-treated with 4-(5-benzo(1,3)dioxol-5-yl-4-pyridin-2-yl-1H-imidazol-2-yl)benzamide] results in increased expression of PRSS12 mRNA (PMID 27188386)
- [NOG protein co-treated with Valproic Acid co-treated with the compound co-treated with 4-(5-benzo(1,3)dioxol-5-yl-4-pyridin-2-yl-1H-imidazol-2-yl)benzamide] results in increased expression of PRSS16 mRNA (PMID 27188386)
- [NOG protein co-treated with Valproic Acid co-treated with the compound co-treated with 4-(5-benzo(1,3)dioxol-5-yl-4-pyridin-2-yl-1H-imidazol-2-yl)benzamide] results in increased expression of PRSS35 mRNA (PMID 27188386)
- [NOG protein co-treated with Valproic Acid co-treated with the compound co-treated with 4-(5-benzo(1,3)dioxol-5-yl-4-pyridin-2-yl-1H-imidazol-2-yl)benzamide] results in increased expression of PRSS8 mRNA (PMID 27188386)
- [NOG protein co-treated with Valproic Acid co-treated with the compound co-treated with 4-(5-benzo(1,3)dioxol-5-yl-4-pyridin-2-yl-1H-imidazol-2-yl)benzamide] results in increased expression of PRXL2C mRNA (PMID 27188386)
- [NOG protein co-treated with Valproic Acid co-treated with the compound co-treated with 4-(5-benzo(1,3)dioxol-5-yl-4-pyridin-2-yl-1H-imidazol-2-yl)benzamide] results in increased expression of PSMB10 mRNA (PMID 27188386)
- [NOG protein co-treated with Valproic Acid co-treated with the compound co-treated with 4-(5-benzo(1,3)dioxol-5-yl-4-pyridin-2-yl-1H-imidazol-2-yl)benzamide] results in increased expression of PSMB7 mRNA (PMID 27188386)
- [NOG protein co-treated with Valproic Acid co-treated with the compound co-treated with 4-(5-benzo(1,3)dioxol-5-yl-4-pyridin-2-yl-1H-imidazol-2-yl)benzamide] results in increased expression of PSME3 mRNA (PMID 27188386)
- [NOG protein co-treated with Valproic Acid co-treated with the compound co-treated with 4-(5-benzo(1,3)dioxol-5-yl-4-pyridin-2-yl-1H-imidazol-2-yl)benzamide] results in increased expression of PSMG1 mRNA (PMID 27188386)
- [NOG protein co-treated with Valproic Acid co-treated with the compound co-treated with 4-(5-benzo(1,3)dioxol-5-yl-4-pyridin-2-yl-1H-imidazol-2-yl)benzamide] results in increased expression of PSPC1 mRNA (PMID 27188386)
- [NOG protein co-treated with Valproic Acid co-treated with the compound co-treated with 4-(5-benzo(1,3)dioxol-5-yl-4-pyridin-2-yl-1H-imidazol-2-yl)benzamide] results in increased expression of PSTPIP2 mRNA (PMID 27188386)
- [NOG protein co-treated with Valproic Acid co-treated with the compound co-treated with 4-(5-benzo(1,3)dioxol-5-yl-4-pyridin-2-yl-1H-imidazol-2-yl)benzamide] results in increased expression of PTEN mRNA (PMID 27188386)
- [NOG protein co-treated with Valproic Acid co-treated with the compound co-treated with 4-(5-benzo(1,3)dioxol-5-yl-4-pyridin-2-yl-1H-imidazol-2-yl)benzamide] results in increased expression of PTGER3 mRNA (PMID 27188386)
- [NOG protein co-treated with Valproic Acid co-treated with the compound co-treated with 4-(5-benzo(1,3)dioxol-5-yl-4-pyridin-2-yl-1H-imidazol-2-yl)benzamide] results in increased expression of PTGER4 mRNA (PMID 27188386)
- [NOG protein co-treated with Valproic Acid co-treated with the compound co-treated with 4-(5-benzo(1,3)dioxol-5-yl-4-pyridin-2-yl-1H-imidazol-2-yl)benzamide] results in increased expression of PTGFRN mRNA (PMID 27188386)
- [NOG protein co-treated with Valproic Acid co-treated with the compound co-treated with 4-(5-benzo(1,3)dioxol-5-yl-4-pyridin-2-yl-1H-imidazol-2-yl)benzamide] results in increased expression of PTGR1 mRNA (PMID 27188386)
- [NOG protein co-treated with Valproic Acid co-treated with the compound co-treated with 4-(5-benzo(1,3)dioxol-5-yl-4-pyridin-2-yl-1H-imidazol-2-yl)benzamide] results in increased expression of PTGS2 mRNA (PMID 27188386)
- [NOG protein co-treated with Valproic Acid co-treated with the compound co-treated with 4-(5-benzo(1,3)dioxol-5-yl-4-pyridin-2-yl-1H-imidazol-2-yl)benzamide] results in increased expression of PTH1R mRNA (PMID 27188386)
- [NOG protein co-treated with Valproic Acid co-treated with the compound co-treated with 4-(5-benzo(1,3)dioxol-5-yl-4-pyridin-2-yl-1H-imidazol-2-yl)benzamide] results in increased expression of PTN mRNA (PMID 27188386)
- [NOG protein co-treated with Valproic Acid co-treated with the compound co-treated with 4-(5-benzo(1,3)dioxol-5-yl-4-pyridin-2-yl-1H-imidazol-2-yl)benzamide] results in increased expression of PTPN3 mRNA (PMID 27188386)
- [NOG protein co-treated with Valproic Acid co-treated with the compound co-treated with 4-(5-benzo(1,3)dioxol-5-yl-4-pyridin-2-yl-1H-imidazol-2-yl)benzamide] results in increased expression of PTPRE mRNA (PMID 27188386)
- [NOG protein co-treated with Valproic Acid co-treated with the compound co-treated with 4-(5-benzo(1,3)dioxol-5-yl-4-pyridin-2-yl-1H-imidazol-2-yl)benzamide] results in increased expression of PTRH1 mRNA (PMID 27188386)
- [NOG protein co-treated with Valproic Acid co-treated with the compound co-treated with 4-(5-benzo(1,3)dioxol-5-yl-4-pyridin-2-yl-1H-imidazol-2-yl)benzamide] results in increased expression of PWRN1 mRNA (PMID 27188386)
- [NOG protein co-treated with Valproic Acid co-treated with the compound co-treated with 4-(5-benzo(1,3)dioxol-5-yl-4-pyridin-2-yl-1H-imidazol-2-yl)benzamide] results in increased expression of PWWP2B mRNA (PMID 27188386)
- [NOG protein co-treated with Valproic Acid co-treated with the compound co-treated with 4-(5-benzo(1,3)dioxol-5-yl-4-pyridin-2-yl-1H-imidazol-2-yl)benzamide] results in increased expression of PWWP3B mRNA (PMID 27188386)
- [NOG protein co-treated with Valproic Acid co-treated with the compound co-treated with 4-(5-benzo(1,3)dioxol-5-yl-4-pyridin-2-yl-1H-imidazol-2-yl)benzamide] results in increased expression of PXDC1 mRNA (PMID 27188386)
- [NOG protein co-treated with Valproic Acid co-treated with the compound co-treated with 4-(5-benzo(1,3)dioxol-5-yl-4-pyridin-2-yl-1H-imidazol-2-yl)benzamide] results in increased expression of PYGL mRNA (PMID 27188386)
- [NOG protein co-treated with Valproic Acid co-treated with the compound co-treated with 4-(5-benzo(1,3)dioxol-5-yl-4-pyridin-2-yl-1H-imidazol-2-yl)benzamide] results in increased expression of QKI mRNA (PMID 27188386)
- [NOG protein co-treated with Valproic Acid co-treated with the compound co-treated with 4-(5-benzo(1,3)dioxol-5-yl-4-pyridin-2-yl-1H-imidazol-2-yl)benzamide] results in increased expression of QRFPR mRNA (PMID 27188386)
- [NOG protein co-treated with Valproic Acid co-treated with the compound co-treated with 4-(5-benzo(1,3)dioxol-5-yl-4-pyridin-2-yl-1H-imidazol-2-yl)benzamide] results in increased expression of RAB11FIP4 mRNA (PMID 27188386)
- [NOG protein co-treated with Valproic Acid co-treated with the compound co-treated with 4-(5-benzo(1,3)dioxol-5-yl-4-pyridin-2-yl-1H-imidazol-2-yl)benzamide] results in increased expression of RAB11FIP5 mRNA (PMID 27188386)
- [NOG protein co-treated with Valproic Acid co-treated with the compound co-treated with 4-(5-benzo(1,3)dioxol-5-yl-4-pyridin-2-yl-1H-imidazol-2-yl)benzamide] results in increased expression of RAB15 mRNA (PMID 27188386)
- [NOG protein co-treated with Valproic Acid co-treated with the compound co-treated with 4-(5-benzo(1,3)dioxol-5-yl-4-pyridin-2-yl-1H-imidazol-2-yl)benzamide] results in increased expression of RAB17 mRNA (PMID 27188386)
- [NOG protein co-treated with Valproic Acid co-treated with the compound co-treated with 4-(5-benzo(1,3)dioxol-5-yl-4-pyridin-2-yl-1H-imidazol-2-yl)benzamide] results in increased expression of RAB20 mRNA (PMID 27188386)
- [NOG protein co-treated with Valproic Acid co-treated with the compound co-treated with 4-(5-benzo(1,3)dioxol-5-yl-4-pyridin-2-yl-1H-imidazol-2-yl)benzamide] results in increased expression of RAB25 mRNA (PMID 27188386)
- [NOG protein co-treated with Valproic Acid co-treated with the compound co-treated with 4-(5-benzo(1,3)dioxol-5-yl-4-pyridin-2-yl-1H-imidazol-2-yl)benzamide] results in increased expression of RAB27A mRNA (PMID 27188386)
- [NOG protein co-treated with Valproic Acid co-treated with the compound co-treated with 4-(5-benzo(1,3)dioxol-5-yl-4-pyridin-2-yl-1H-imidazol-2-yl)benzamide] results in increased expression of RAB27B mRNA (PMID 27188386)
- [NOG protein co-treated with Valproic Acid co-treated with the compound co-treated with 4-(5-benzo(1,3)dioxol-5-yl-4-pyridin-2-yl-1H-imidazol-2-yl)benzamide] results in increased expression of RAB29 mRNA (PMID 27188386)
- [NOG protein co-treated with Valproic Acid co-treated with the compound co-treated with 4-(5-benzo(1,3)dioxol-5-yl-4-pyridin-2-yl-1H-imidazol-2-yl)benzamide] results in increased expression of RAB31 mRNA (PMID 27188386)

Compound: dorsomorphin (MeSH C516138)
